asandeutertinib
Type: synthetic organic

Targets:
epidermal growth factor receptor [EGFR] (inhibitor, inhibition; pIC50 8.6; human)
epidermal growth factor receptor [EGFR] (inhibitor, inhibition; pIC50 10.9; human)
epidermal growth factor receptor [EGFR] (inhibitor, inhibition; pIC50 10.7; human)